Reaction: S-Adenosyl-L-methionine + tRNA(Asp)(GUC)-cytosine <-> S-Adenosyl-L-homocysteine + tRNA(Asp)(GUC)-5-methylcytosine (SABIO-RK)

Pyrococcus horikoshii: Methyltransferases (EC 2.1.1), PH1991 (O57712). Source: Archaeal NSUN6 catalyzes m5C72 modification on a wide-range of specific tRNAs (PMID 30541086).
  - tRNA(Asp)(GUC)-cytosine + S-Adenosyl-L-methionine => tRNA(Asp)(GUC)-5-methylcytosine + S-Adenosyl-L-homocysteine